Automatic matches of the figure's words to Homo sapiens gene names (unchecked): FOXO1, GSK3B, MTOR
Automatic matches of the figure's words to Mus musculus gene names (unchecked): Foxo1, act, Mtor, Ltp, Bc1

Caption: Possible mechanisms of GLP1 agonists on PD. Exenatide activates the GLP1 receptor and further promotes PI3K/AKT pathway signaling. PI3K/AKT activates the mTOR pathway but inhibits the FoxO1/O3, GSK-3β, and NF-κB pathways. Activation of the PI3K/AKT pathway enhances neurogenesis, LTP, and mitochondrial function with a decrease in apoptosis and microglial activation. Moreover, GLP1R agonists activate adenylate cyclase and facilitate cAMP biosynthesis with CREB. CREB further promotes Bcl-2 and Bcl-XL transcription to prevent apoptosis. cAMP also activates the PKA/MAPK pathway and increases synaptic plasticity. PKA-dependent phosphorylation of L-type calcium channels potentiates calcium influx and increases neuronal activities. Bcl-2: B-cell lymphoma 2, Bcl-XL: B-cell lymphoma-extra large, cAMP: cyclic adenosine monophosphate, CREB: cAMP-response element-binding protein, FoxO1/O3: forkhead box transcription factor 1/3, GLP1R: glucagon-like peptide-1 receptor, GSK-3β: glycogen synthase kinase-3β, LTP: long-term potentiation, MAPK: mitogen-activated protein kinase, mTOR: mammalian target of rapamycin, NF-κB: nuclear factor kappa B, PD: Parkinson’s disease, PI3K: phosphoinositide 3-kinase, PKA: protein kinase A.
Paper: Emerging Nondopaminergic Medications for Parkinson’s Disease: Focusing on A2A Receptor Antagonists and GLP1 Receptor Agonists. Pei Shang, et al. J Mov Disord. 2021 Sep;14(3):193-203. PMC8490190, F2
Pathway figure: Emerging Nondopaminergic Medications for Parkinson’s Disease: Focusing on A2A Receptor Antagonists and GLP1 Receptor Agonists
